Automatic matches of the figure's words to Homo sapiens gene names (unchecked): IRS1, TSC2, TSC1, TBC1D7, RHEB

Caption: The mammalian target of rapamycin (mTOR) pathway. mTOR signaling is activated by extracellular signals like growth factors, nutrient, and oxygen levels via the phosphoinositide 3-kinase (PI3K)/protein kinase B (AKT) pathways. Extracellular signals may both inhibit the tuberous sclerosis complexes 1–2 (TSC1–2) to promote the accumulation of RAS homolog enriched in brain (Rheb)-GTP and the subsequent activation of mTOR complex 1 (mTORC1), and activate TSC1–2 complex to block mTORC1 by Rheb. Activation of 5′-AMP activated protein kinase β (AMPK-β) by low levels of energy results in direct phosphorylation and activation of the TSC1–2 complex. mTOR complex 1 (mTORC1) activation leads to the phosphorylation and activation of mTORC1 effector proteins ribosomal protein S6 kinase (p70S6K1) and 4E-Binding Protein 1 (4EBP-1), thus resulting in initiation of specific cap-dependent translation events. Then, mTORC1 regulates cell growth and protein translation through p70S6K1 and 4EBP-1, as well as lipid synthesis through SREBP1, while angiogenesis through hypoxia-inducible factor (HIF)-1. The function and activation of mTORC2 is less well understood. It is thought to be activated by growth factors through the PI3K pathway and mTORC1. mTORC2 influences the cytoskeletal organization survival and migration.
Paper: Role of mTOR Signaling in Tumor Microenvironment: An Overview. Fabiana Conciatori, et al. Int J Mol Sci. 2018 Aug;19(8):2453. PMC6121402, F1
Pathway figure: Mammalian target of rapamycin (mTOR) pathway
